Taxifolin Attenuates Remote Lung Injury Induced by Hepatic Ischemia–Reperfusion in Rats
Taxifolin Attenuates Remote Lung Injury Induced by Hepatic Ischemia–Reperfusion in Rats. Serkan Erbatur, et al. Molecules. 2026 Apr;31(7). PMC13074229, F4

Protein–protein interaction network and pathway enrichment analysis of the HMGB1–NF-κB axis

Text mining of the figure suggests these Homo sapiens genes: IL33, IL1A, IRAK4, VENTX, IRAK1, TLR6, TLR7, NKIRAS1, TLR9, MEFV, MAP3K8, TLR1, TLR2, TBK1, TNIP2, TNIP1, S100B, IL18, IL1R1, NFKBIB, NLRP3, TLR5, AGER, CXCL3, RIPK3, TREM1, HMGB1, NFKBID, RIPK1, TLR3, NFKB2, F3, TIRAP, NLRP12, ZNF428, AIM2, IRF3, S100A12, GSDME, TBKBP1, BECN2, HAVCR2, NLRP1, ELANE, SIGLEC10, MYD88
